Organism: Homo sapiens
Source: CORUM
Purification: x-ray crystallography
Reference: PMID 15131306

Subunits (2):
- NGF (nerve growth factor): Beta-nerve growth factor; 2 copies
- NGFR (nerve growth factor receptor): Tumor necrosis factor receptor superfamily member 16

Complex: NGF-NGFR complex
The complex is composed of an NGF homodimer asymmetrically bound to a single p75.
Synonyms: NGF-p75 complex
Functions: cell surface receptor protein tyrosine kinase signaling pathway; nervous system development; neurogenesis; generation of neurons
